Reaction catalysed:
- an all-trans-polyprenyl diphosphate + 4-hydroxybenzoate = a 4-hydroxy-3-(all-trans-polyprenyl)benzoate + diphosphate
Rhea reactions: all-trans-nonaprenyl diphosphate + 4-hydroxybenzoate = 4-hydroxy-3-(all-trans-nonaprenyl)benzoate + diphosphate (RHEA:17709); all-trans-octaprenyl diphosphate + 4-hydroxybenzoate = 4-hydroxy-3-(all-trans-octaprenyl)benzoate + diphosphate (RHEA:27782); an all-trans-polyprenyl diphosphate + 4-hydroxybenzoate = a 4-hydroxy-3-(all-trans-polyprenyl)benzoate + diphosphate (RHEA:44504); all-trans-hexaprenyl diphosphate + 4-hydroxybenzoate = 4-hydroxy-3-(all-trans-hexaprenyl)benzoate + diphosphate (RHEA:44556); all-trans-heptaprenyl diphosphate + 4-hydroxybenzoate = 4-hydroxy-3-(all-trans-heptaprenyl)benzoate + diphosphate (RHEA:44560); all-trans-decaprenyl diphosphate + 4-hydroxybenzoate = 4-hydroxy-3-(all-trans-decaprenyl)benzoate + diphosphate (RHEA:44564)
Cofactors recorded on its proteins: Mg(2+) (237)
Pathways recorded on its proteins:
- Cofactor biosynthesis; ubiquinone biosynthesis (243)
- Quinol/quinone metabolism; menaquinone biosynthesis (7)

Swiss-Prot proteins (244 in 241 organisms):
- Acidovorax ebreus (strain TPSY) (Diaphorobacter sp. (strain TPSY)): ubiA (B9MBT5)
- Acidovorax sp. (strain JS42): ubiA (A1W307)
- Acinetobacter baylyi (strain ATCC 33305 / BD413 / ADP1): ubiA (Q6F9N8)
- Actinobacillus pleuropneumoniae serotype 3 (strain JL03): ubiA (B0BPA2)
- Actinobacillus pleuropneumoniae serotype 5b (strain L20): ubiA (A3N0I2)
- Actinobacillus pleuropneumoniae serotype 7 (strain AP76): ubiA (B3H1F9)
- Aedes aegypti (Yellowfever mosquito) (Culex aegypti): coq2 (Q16QL3)
- Aeromonas hydrophila subsp. hydrophila (strain ATCC 7966 / DSM 30187 / BCRC 13018 / CCUG 14551 / JCM 1027 / KCTC 2358 / NCIMB 9240 / NCTC 8049): ubiA (A0KEP9)
- Aeromonas salmonicida (strain A449): ubiA (A4STB5)
- Ailuropoda melanoleuca (Giant panda): UBIAD1 (D2HKB0)
- Albidiferax ferrireducens (strain ATCC BAA-621 / DSM 15236 / T118) (Rhodoferax ferrireducens): ubiA (Q21S73)
- Alcanivorax borkumensis (strain ATCC 700651 / DSM 11573 / NCIMB 13689 / SK2): ubiA (Q0VTA7)
- Aliivibrio fischeri (strain ATCC 700601 / ES114) (Vibrio fischeri): ubiA (Q5E207)
- Aliivibrio fischeri (strain MJ11) (Vibrio fischeri): ubiA (B5FCB4)
- Aliivibrio salmonicida (strain LFI1238) (Vibrio salmonicida (strain LFI1238)): ubiA (B6ENU2)
- Alkalilimnicola ehrlichii (strain ATCC BAA-1101 / DSM 17681 / MLHE-1): ubiA (Q0A5V9)
- Arabidopsis thaliana (Mouse-ear cress): PPT1 (Q93YP7)
- Aromatoleum aromaticum (strain DSM 19018 / LMG 30748 / EbN1) (Azoarcus sp. (strain EbN1)): ubiA (Q5P5M0)
- Azoarcus olearius: ubiA (A1K2P1)
- Azotobacter vinelandii (strain DJ / ATCC BAA-1303): ubiA (C1DK47)
- Blochmanniella floridana: ubiA (Q7VQU0)
- Blochmanniella pennsylvanica (strain BPEN): ubiA (Q494A7)
- Bos taurus (Bovine): COQ2 (Q2KIQ4)
- Burkholderia ambifaria (strain ATCC BAA-244 / DSM 16087 / CCUG 44356 / LMG 19182 / AMMD) (Burkholderia cepacia (strain AMMD)): ubiA (Q0BI45)
- Burkholderia ambifaria (strain MC40-6): ubiA (B1YTH7)
- Burkholderia cenocepacia (strain HI2424): ubiA (A0K4Q5)
- Burkholderia lata (strain ATCC 17760 / DSM 23089 / LMG 22485 / NCIMB 9086 / R18194 / 383): ubiA (Q39JF0)
- Burkholderia mallei (strain ATCC 23344): ubiA (Q62H69)
- Burkholderia mallei (strain NCTC 10247): ubiA (A3MPC2)
- Burkholderia multivorans (strain ATCC 17616 / 249): ubiA (A9AGE2)
- Burkholderia orbicola (strain AU 1054): ubiA (Q1BYZ6)
- Burkholderia orbicola (strain MC0-3): ubiA (B1JVZ5)
- Burkholderia pseudomallei (strain 1106a): ubiA (A3NZ16)
- Burkholderia pseudomallei (strain 1710b): ubiA (Q3JNX1)
- Burkholderia pseudomallei (strain 668): ubiA (A3NDA6)
- Burkholderia pseudomallei (strain K96243): ubiA (Q63R13)
- Burkholderia thailandensis (strain ATCC 700388 / DSM 13276 / CCUG 48851 / CIP 106301 / E264): ubiA (Q2SZ16)
- Burkholderia vietnamiensis (strain G4 / LMG 22486) (Burkholderia cepacia (strain R1808)): ubiA (A4JBP9)
- Caenorhabditis elegans: coq-2 (Q8I7J4)
- Chromohalobacter israelensis (strain ATCC BAA-138 / DSM 3043 / CIP 106854 / NCIMB 13768 / 1H11) (Chromohalobacter salexigens): ubiA (Q1QSG2)
- Citrobacter koseri (strain ATCC BAA-895 / CDC 4225-83 / SGSC4696): ubiA (A8AN88)
- Colwellia psychrerythraea (strain 34H / ATCC BAA-681) (Vibrio psychroerythus): ubiA (Q48AL9)
- Coxiella burnetii (strain CbuG_Q212) (Coxiella burnetii (strain Q212)): ubiA (B6J375)
- Coxiella burnetii (strain CbuK_Q154) (Coxiella burnetii (strain Q154)): ubiA (B6J612)
- Coxiella burnetii (strain Dugway 5J108-111): ubiA (A9KGW7)
- Coxiella burnetii (strain RSA 331 / Henzerling II): ubiA (A9N9X0)
- Coxiella burnetii (strain RSA 493 / Nine Mile phase I): ubiA (Q83F93)
- Cronobacter sakazakii (strain ATCC BAA-894) (Enterobacter sakazakii): ubiA (A7MPP0)
- Cupriavidus metallidurans (strain ATCC 43123 / DSM 2839 / NBRC 102507 / CH34) (Ralstonia metallidurans): ubiA (Q1LJ64)
- Cupriavidus necator (strain ATCC 17699 / DSM 428 / KCTC 22496 / NCIMB 10442 / H16 / Stanier 337) (Ralstonia eutropha): ubiA (Q0K739)
- Cupriavidus pinatubonensis (strain JMP 134 / LMG 1197) (Cupriavidus necator (strain JMP 134)): ubiA (Q46XG9)
- Danio rerio (Zebrafish) (Brachydanio rerio): ubiad1 (E7FB98)
- Dechloromonas aromatica (strain RCB): ubiA (Q47J11)
- Dictyostelium discoideum (Social amoeba): coq2 (Q54U71)
- Drosophila melanogaster (Fruit fly): Coq2 (Q9VHS7)
- Drosophila pseudoobscura pseudoobscura (Fruit fly): Coq2 (Q298G6)
- Ectopseudomonas mendocina (strain ymp) (Pseudomonas mendocina): ubiA (A4Y0P0)
- Edwardsiella ictaluri (strain 93-146): ubiA (C5B704)
- Enterobacter sp. (strain 638): ubiA (A4W5F3)
- Escherichia coli (strain 55989 / EAEC): ubiA (B7LAY8)
- Escherichia coli (strain ATCC 8739 / DSM 1576 / NBRC 3972 / NCIMB 8545 / WDCM 00012 / Crooks): ubiA (B1IUL2)
- Escherichia coli (strain K12 / DH10B): ubiA (B1XC39)
- Escherichia coli (strain K12 / MC4100 / BW2952): ubiA (C5A133)
- Escherichia coli (strain K12): ubiA (P0AGK1)
- Escherichia coli (strain SE11): ubiA (B6I5Q5)
- Escherichia coli (strain SMS-3-5 / SECEC): ubiA (B1LPK5)
- Escherichia coli (strain UTI89 / UPEC): ubiA (Q1R3P6)
- Escherichia coli O127:H6 (strain E2348/69 / EPEC): ubiA (B7UPK1)
- Escherichia coli O139:H28 (strain E24377A / ETEC): ubiA (A7ZUR2)
- Escherichia coli O157:H7: ubiA (P0AGK3)
- Escherichia coli O157:H7 (strain EC4115 / EHEC): ubiA (B5Z181)
- Escherichia coli O17:K52:H18 (strain UMN026 / ExPEC): ubiA (B7NFY4)
- Escherichia coli O1:K1 / APEC: ubiA (A1AIL7)
- Escherichia coli O45:K1 (strain S88 / ExPEC): ubiA (B7MJ30)
- Escherichia coli O6:H1 (strain CFT073 / ATCC 700928 / UPEC): ubiA (P0AGK2)
- Escherichia coli O6:K15:H31 (strain 536 / UPEC): ubiA (Q0TA22)
- Escherichia coli O7:K1 (strain IAI39 / ExPEC): ubiA (B7NS04)
- Escherichia coli O8 (strain IAI1): ubiA (B7M7V3)
- Escherichia coli O81 (strain ED1a): ubiA (B7MRH2)
- Escherichia coli O9:H4 (strain HS): ubiA (A8A7E0)
- Escherichia fergusonii (strain ATCC 35469 / DSM 13698 / CCUG 18766 / IAM 14443 / JCM 21226 / LMG 7866 / NBRC 102419 / NCTC 12128 / CDC 0568-73): ubiA (B7LL12)
- Francisella philomiragia subsp. philomiragia (strain ATCC 25017 / CCUG 19701 / FSC 153 / O#319-036): ubiA (B0U042)
- Francisella tularensis subsp. holarctica (strain FTNF002-00 / FTA): ubiA (A7NA50)
- Francisella tularensis subsp. holarctica (strain LVS): ubiA (Q2A564)
- Francisella tularensis subsp. holarctica (strain OSU18): ubiA (Q0BNI0)
- Francisella tularensis subsp. mediasiatica (strain FSC147): ubiA (B2SF41)
- Francisella tularensis subsp. novicida (strain ATCC 15482 / CCUG 33449 / U112): ubiA (A0Q4X3)
- Francisella tularensis subsp. tularensis (strain FSC 198): ubiA (Q14HY6)
- Francisella tularensis subsp. tularensis (strain SCHU S4 / Schu 4): ubiA (Q5NGI4)
- Francisella tularensis subsp. tularensis (strain WY96-3418): ubiA (A4IYU3)
- Gallus gallus (Chicken): UBIAD1 (Q5ZKS8)
- Haemophilus ducreyi (strain 35000HP / ATCC 700724): ubiA (Q7VL38)
- Hahella chejuensis (strain KCTC 2396): ubiA (Q2SNV5)
- Halorhodospira halophila (strain DSM 244 / SL1) (Ectothiorhodospira halophila (strain DSM 244 / SL1)): ubiA (A1WVM9)
- Herminiimonas arsenicoxydans: ubiA (A4G1Y9)
- Histophilus somni (strain 129Pt) (Haemophilus somnus): ubiA (Q0I0W3)
- Histophilus somni (strain 2336) (Haemophilus somnus): ubiA (B0UUY3)
- Homo sapiens (Human): COQ2 (Q96H96), UBIAD1 (Q9Y5Z9)
- Hydrogenovibrio crunogenus (strain DSM 25203 / XCL-2) (Thiomicrospira crunogena): ubiA (Q31DM4)
- Idiomarina loihiensis (strain ATCC BAA-735 / DSM 15497 / L2-TR): ubiA (Q5QUP3)
- Janthinobacterium sp. (strain Marseille) (Minibacterium massiliensis): ubiA (A6SUU0)
- Klebsiella pneumoniae subsp. pneumoniae (strain ATCC 700721 / MGH 78578): ubiA (A6TGU9)
- Klebsiella variicola (strain 342) (Klebsiella pneumoniae): ubiA (B5XXZ2)
- Legionella pneumophila (strain Corby): ubiA (A5IBS2)
- Legionella pneumophila (strain Lens): ubiA (Q5WWR8)
- Legionella pneumophila (strain Paris): ubiA (Q5X5D5)
- Legionella pneumophila subsp. pneumophila (strain Philadelphia 1 / ATCC 33152 / DSM 7513): ubiA (Q5ZVL0)
- Marinobacter nauticus (strain ATCC 700491 / DSM 11845 / VT8) (Marinobacter aquaeolei): ubiA (A1U6P5)
- Marinomonas sp. (strain MWYL1): ubiA (A6W3L5)
- Methylibium petroleiphilum (strain ATCC BAA-1232 / LMG 22953 / PM1): ubiA (A2SMA7)
- Methylobacillus flagellatus (strain ATCC 51484 / DSM 6875 / VKM B-1610 / KT): ubiA (Q1GXB3)
- Methylococcus capsulatus (strain ATCC 33009 / NCIMB 11132 / Bath): ubiA (Q608Z9)
- Mus musculus (Mouse): Coq2 (Q66JT7), Ubiad1 (Q9DC60)
- Neisseria gonorrhoeae (strain ATCC 700825 / FA 1090): ubiA (Q5F9S8)
- Neisseria gonorrhoeae (strain NCCP11945): ubiA (B4RK00)
- Neisseria meningitidis serogroup A / serotype 4A (strain DSM 15465 / Z2491): ubiA (Q9JV93)
- Neisseria meningitidis serogroup B (strain ATCC BAA-335 / MC58): ubiA (Q9K083)
- Neisseria meningitidis serogroup C (strain 053442): ubiA (A9M390)
- Neisseria meningitidis serogroup C / serotype 2a (strain ATCC 700532 / DSM 15464 / FAM18): ubiA (A1KSZ7)
- Nitrosococcus oceani (strain ATCC 19707 / BCRC 17464 / JCM 30415 / NCIMB 11848 / C-107): ubiA (Q3JBS8)
- Nitrosomonas europaea (strain ATCC 19718 / CIP 103999 / KCTC 2705 / NBRC 14298): ubiA (Q82TP2)
- Nitrosomonas eutropha (strain DSM 101675 / C91 / Nm57): ubiA (Q0AGZ9)
- Nitrosospira multiformis (strain ATCC 25196 / NCIMB 11849 / C 71): ubiA (Q2Y5S3)
- Paraburkholderia phymatum (strain DSM 17167 / CIP 108236 / LMG 21445 / STM815) (Burkholderia phymatum): ubiA (B2JGG3)
- Paraburkholderia phytofirmans (strain DSM 17436 / LMG 22146 / PsJN) (Burkholderia phytofirmans): ubiA (B2SXA0)
- Paraburkholderia xenovorans (strain LB400): ubiA (Q145H3)
- Paracidovorax citrulli (strain AAC00-1) (Acidovorax citrulli): ubiA (A1TJR2)
- Pasteurella multocida (strain Pm70): ubiA (P57970)
- Pectobacterium atrosepticum (strain SCRI 1043 / ATCC BAA-672) (Erwinia carotovora subsp. atroseptica): ubiA (Q6D9I8)
- Pectobacterium carotovorum subsp. carotovorum (strain PC1): ubiA (C6DKC9)
- Photobacterium profundum (strain SS9): ubiA (Q6LVS3)
- Photorhabdus laumondii subsp. laumondii (strain DSM 15139 / CIP 105565 / TT01) (Photorhabdus luminescens subsp. laumondii): ubiA (Q7MZB6)
- Polaromonas naphthalenivorans (strain CJ2): ubiA (A1VJ21)
- Polaromonas sp. (strain JS666 / ATCC BAA-500): ubiA (Q12GA4)
- Polynucleobacter asymbioticus (strain DSM 18221 / CIP 109841 / QLW-P1DMWA-1) (Polynucleobacter necessarius subsp. asymbioticus): ubiA (A4SZT5)
- Polynucleobacter necessarius subsp. necessarius (strain STIR1): ubiA (B1XRV6)
- Providencia stuartii: ubiA (O52366)
- Pseudoalteromonas atlantica (strain T6c / ATCC BAA-1087): ubiA (Q15ZT9)
- Pseudoalteromonas translucida (strain TAC 125): ubiA (Q3IHW5)
- Pseudomonas aeruginosa (strain ATCC 15692 / DSM 22644 / CIP 104116 / JCM 14847 / LMG 12228 / 1C / PRS 101 / PAO1): ubiA (Q9HTK0)
- Pseudomonas aeruginosa (strain LESB58): ubiA (B7V5P9)
- Pseudomonas aeruginosa (strain UCBPP-PA14): ubiA (Q02E04)
- Pseudomonas entomophila (strain DSM 28517 / CCUG 61470 / CECT 7985 / L48): ubiA (Q1I2R3)
- Pseudomonas fluorescens (strain ATCC BAA-477 / NRRL B-23932 / Pf-5): ubiA (Q4K3L9)
- Pseudomonas fluorescens (strain Pf0-1): ubiA (Q3K4G3)
- Pseudomonas fluorescens (strain SBW25): ubiA (C3K4C4)
- Pseudomonas paraeruginosa (strain DSM 24068 / PA7) (Pseudomonas aeruginosa (strain PA7)): ubiA (A6VEG6)
- Pseudomonas putida (strain ATCC 47054 / DSM 6125 / CFBP 8728 / NCIMB 11950 / KT2440): ubiA (Q88C65)
- Pseudomonas putida (strain ATCC 700007 / DSM 6899 / JCM 31910 / BCRC 17059 / LMG 24140 / F1): ubiA (A5WB34)
- Pseudomonas putida (strain GB-1): ubiA (B0KQB7)
- Pseudomonas putida (strain W619): ubiA (B1J454)
- Pseudomonas savastanoi pv. phaseolicola (strain 1448A / Race 6) (Pseudomonas syringae pv. phaseolicola (strain 1448A / Race 6)): ubiA (Q48BQ5)
- Pseudomonas syringae pv. syringae (strain B728a): ubiA (Q4ZLB4)
- Pseudomonas syringae pv. tomato (strain ATCC BAA-871 / DC3000): ubiA (Q87U39)
- Psychrobacter arcticus (strain DSM 17307 / VKM B-2377 / 273-4): ubiA (Q4FR08)
- Psychrobacter cryohalolentis (strain ATCC BAA-1226 / DSM 17306 / VKM B-2378 / K5): ubiA (Q1Q996)
- Psychromonas ingrahamii (strain DSM 17664 / CCUG 51855 / 37): ubiA (A1T087)
- Ralstonia nicotianae (strain ATCC BAA-1114 / GMI1000) (Ralstonia solanacearum): ubiA (Q8XVY9)
- Rattus norvegicus (Rat): Coq2 (Q499N4), Ubiad1 (D3ZG27)
- Saccharomyces cerevisiae (strain ATCC 204508 / S288c) (Baker's yeast): COQ2 (P32378)
- Saccharophagus degradans (strain 2-40 / ATCC 43961 / DSM 17024): ubiA (Q21DY7)
- Salmonella agona (strain SL483): ubiA (B5F1Q3)
- Salmonella arizonae (strain ATCC BAA-731 / CDC346-86 / RSK2980): ubiA (A9MH90)
- Salmonella choleraesuis (strain SC-B67): ubiA (Q57GZ3)
- Salmonella dublin (strain CT_02021853): ubiA (B5FQQ8)
- Salmonella enteritidis PT4 (strain P125109): ubiA (B5QZ59)
- Salmonella gallinarum (strain 287/91 / NCTC 13346): ubiA (B5R7T3)
- Salmonella heidelberg (strain SL476): ubiA (B4TDL7)
- Salmonella newport (strain SL254): ubiA (B4T1S9)
- Salmonella paratyphi A (strain AKU_12601): ubiA (B5BJV7)
- Salmonella paratyphi A (strain ATCC 9150 / SARB42): ubiA (Q5PL17)
- Salmonella paratyphi B (strain ATCC BAA-1250 / SPB7): ubiA (A9N1L3)
- Salmonella paratyphi C (strain RKS4594): ubiA (C0Q4D9)
- Salmonella schwarzengrund (strain CVM19633): ubiA (B4TQQ2)
- Salmonella typhi: ubiA (Q8XGZ7)
- Salmonella typhimurium (strain LT2 / SGSC1412 / ATCC 700720): ubiA (Q7CPB4)
- Schizosaccharomyces pombe (strain 972 / ATCC 24843) (Fission yeast): ppt1 (Q10252)
- Serratia proteamaculans (strain 568): ubiA (A8GKB7)
- Shewanella amazonensis (strain ATCC BAA-1098 / SB2B): ubiA (A1S2M4)
- Shewanella baltica (strain OS155 / ATCC BAA-1091): ubiA (A3CZR1)
- Shewanella baltica (strain OS185): ubiA (A6WT76)
- Shewanella baltica (strain OS195): ubiA (A9L4Q8)
- Shewanella baltica (strain OS223): ubiA (B8E613)
- Shewanella denitrificans (strain OS217 / ATCC BAA-1090 / DSM 15013): ubiA (Q12S01)
- Shewanella frigidimarina (strain NCIMB 400): ubiA (Q07XN2)
- Shewanella halifaxensis (strain HAW-EB4): ubiA (B0TRE7)
- Shewanella loihica (strain ATCC BAA-1088 / PV-4): ubiA (A3QIF2)
- Shewanella oneidensis (strain ATCC 700550 / JCM 31522 / CIP 106686 / LMG 19005 / NCIMB 14063 / MR-1): ubiA (Q8EJJ5)
- Shewanella pealeana (strain ATCC 700345 / ANG-SQ1): ubiA (A8GZR0)
- Shewanella piezotolerans (strain WP3 / JCM 13877): ubiA (B8CTT5)
- Shewanella putrefaciens (strain CN-32 / ATCC BAA-453): ubiA (A4YAV1)
- Shewanella sediminis (strain HAW-EB3): ubiA (A8FQF8)
- Shewanella sp. (strain ANA-3): ubiA (A0KSE2)
- Shewanella sp. (strain MR-4): ubiA (Q0HN13)
- Shewanella sp. (strain MR-7): ubiA (Q0HQR8)
- Shewanella sp. (strain W3-18-1): ubiA (A1RFH5)
- Shewanella woodyi (strain ATCC 51908 / MS32): ubiA (B1KKU2)
- Shigella boydii serotype 18 (strain CDC 3083-94 / BS512): ubiA (B2TX76)
- Shigella boydii serotype 4 (strain Sb227): ubiA (Q31TU8)
- Shigella dysenteriae serotype 1 (strain Sd197): ubiA (Q327U7)
- Shigella flexneri: ubiA (Q83IP7)
- Shigella flexneri serotype 5b (strain 8401): ubiA (Q0SXQ7)
- Shigella sonnei (strain Ss046): ubiA (Q3YUU4)
- Sodalis glossinidius (strain morsitans): ubiA (Q2NR07)
- Stutzerimonas stutzeri (strain A1501) (Pseudomonas stutzeri): ubiA (A4VGN3)
- Synechocystis sp. (strain ATCC 27184 / PCC 6803 / Kazusa): plqA (Q55500)
- Thiobacillus denitrificans (strain ATCC 25259 / T1): ubiA (Q3SLJ4)
- Tolumonas auensis (strain DSM 9187 / NBRC 110442 / TA 4): ubiA (C4L7X6)
- Verminephrobacter eiseniae (strain EF01-2): ubiA (A1WKC0)
- Vesicomyosocius okutanii subsp. Calyptogena okutanii (strain HA): ubiA (A5CXV6)
- Vibrio atlanticus (strain LGP32) (Vibrio splendidus (strain Mel32)): ubiA (B7VMA0)
- Vibrio campbellii (strain ATCC BAA-1116): ubiA (A7N0X0)
- Vibrio cholerae serotype O1 (strain ATCC 39315 / El Tor Inaba N16961): ubiA (Q9KVP7)
- Vibrio cholerae serotype O1 (strain ATCC 39541 / Classical Ogawa 395 / O395): ubiA (A5F4H4)
- Vibrio cholerae serotype O1 (strain M66-2): ubiA (C3LPT6)
- Vibrio parahaemolyticus serotype O3:K6 (strain RIMD 2210633): ubiA (Q87KM9)
- Vibrio vulnificus (strain CMCP6): ubiA (Q8DD49)
- Vibrio vulnificus (strain YJ016): ubiA (Q7MQ87)
- Xanthomonas campestris pv. campestris (strain 8004): ubiA (Q4UZN6)
- Xanthomonas campestris pv. campestris (strain ATCC 33913 / DSM 3586 / NCPPB 528 / LMG 568 / P 25): ubiA (Q8PDE8)
- Xanthomonas campestris pv. campestris (strain B100): ubiA (B0RMR4)
- Xanthomonas citri pv. citri (strain 306): ubiA (Q8PQD5)
- Xanthomonas euvesicatoria pv. vesicatoria (strain 85-10) (Xanthomonas campestris pv. vesicatoria): ubiA (Q3BYM7)
- Xanthomonas oryzae pv. oryzae (strain KACC10331 / KXO85): ubiA (Q5H5R3)
- Xanthomonas oryzae pv. oryzae (strain MAFF 311018): ubiA (Q2P8F5)
- Xanthomonas oryzae pv. oryzae (strain PXO99A): ubiA (B2SS70)
- Xenopus tropicalis (Western clawed frog) (Silurana tropicalis): ubiad1 (Q28HR4)
- Xylella fastidiosa (strain 9a5c): ubiA (Q9PH76)
- Xylella fastidiosa (strain M12): ubiA (B0U2A2)
- Xylella fastidiosa (strain M23): ubiA (B2I675)
- Xylella fastidiosa (strain Temecula1 / ATCC 700964): ubiA (Q87F82)
- Yersinia enterocolitica serotype O:8 / biotype 1B (strain NCTC 13174 / 8081): ubiA (A1JRU3)
- Yersinia pestis: ubiA (Q7CKP5)
- Yersinia pestis (strain Pestoides F): ubiA (A4TRU8)
- Yersinia pestis bv. Antiqua (strain Angola): ubiA (A9QYL1)
- Yersinia pestis bv. Antiqua (strain Antiqua): ubiA (Q1C0T8)
- Yersinia pestis bv. Antiqua (strain Nepal516): ubiA (Q1CE95)
- Yersinia pseudotuberculosis serotype I (strain IP32953): ubiA (Q66FH0)
- Yersinia pseudotuberculosis serotype IB (strain PB1/+): ubiA (B2K1U4)
- Yersinia pseudotuberculosis serotype O:1b (strain IP 31758): ubiA (A7FN99)
- Yersinia pseudotuberculosis serotype O:3 (strain YPIII): ubiA (B1JNE6)

This is EC 2.5.1.39, 4-hydroxybenzoate polyprenyltransferase.
Other names: COQ2; p-hydroxybenzoate polyprenyltransferase
Class: Transferases (EC 2.-.-.-) > Transferring alkyl or aryl groups, other than methyl groups (EC 2.5.-.-) > Transferring alkyl or aryl groups, other than methyl groups (EC 2.5.1.-)
Comments:
- This enzyme, involved in the biosynthesis of ubiquinone, attaches a polyprenyl side chain to a 4-hydroxybenzoate ring, producing the first ubiquinone intermediate that is membrane bound.
- The number of isoprenoid subunits in the side chain varies in different species.
- The enzyme does not have any specificity concerning the length of the polyprenyl tail, and accepts tails of various lengths with similar efficiency.
